Target: GMPS
Organism: Homo sapiens
Identifier: P49915
Protein name: GMP synthase [glutamine-hydrolyzing]

Regulation collected from pathway and interaction resources:
TRIM21 (E3 ubiquitin-protein ligase TRIM21) inhibits GMPS [SIGNOR; PMID 24462112]
Signalling regulators without a cited paper, each acts on GMPS: CDK1, CDK2 [HPRD, PhosphoSite, iPTMnet]
APBB1 (Amyloid beta precursor protein binding family B member 1) represses transcription of GMPS [TRRUST; PMID 21453247]
KAT5 (Histone acetyltransferase KAT5) represses transcription of GMPS [TRRUST; PMID 21453247]
TP53 (Cellular tumor antigen p53) represses transcription of GMPS [SIGNOR; PMID 27939741]
Phosphorylation at Ser313 by CDK2 [PhosphoSite]
Phosphorylation at Thr318 by CDK1 [HPRD, PhosphoSite]; CDK2 [HPRD, PhosphoSite]

Intercellular roles and location: intracellular